Resveratrol (part 6 of 12)
Rattus norvegicus, Comparative Toxicogenomics Database, MeSH D000077185

- Resveratrol inhibits the reaction [Dietary Carbohydrates results in increased expression of NOS2 mRNA] (PMID 23872130)
- Resveratrol inhibits the reaction [Dietary Carbohydrates results in increased expression of NOS2 protein] (PMID 23872130)
- Resveratrol inhibits the reaction [Diethylnitrosamine results in increased expression of NOS2 protein] (PMID 20501860)
- Resveratrol inhibits the reaction [Dimethylnitrosamine results in increased expression of NOS2 mRNA] (PMID 20422370)
- Resveratrol inhibits the reaction [Fructose results in increased expression of NOS2 mRNA] (PMID 26488877)
- Resveratrol inhibits the reaction [Fructose results in increased expression of NOS2 protein] (PMID 26488877)
- Resveratrol inhibits the reaction [Hydrogen Peroxide results in increased expression of NOS2 protein] (PMID 23691207)
- Resveratrol inhibits the reaction [[Lipopolysaccharides co-treated with Galactosamine] results in increased expression of NOS2 mRNA] (PMID 19796704)
- Resveratrol inhibits the reaction [Lipopolysaccharides results in increased expression of NOS2 mRNA] (PMID 17651055, 18513711)
- Resveratrol inhibits the reaction [Lipopolysaccharides results in increased expression of NOS2 protein] (PMID 18513711, 9581680)
- Resveratrol inhibits the reaction [[Lipopolysaccharides results in increased expression of NOS2 protein] which results in increased chemical synthesis of Nitric Oxide] (PMID 17651055)
- Resveratrol inhibits the reaction [Lysophosphatidylcholines results in increased expression of NOS2 mRNA] (PMID 20564508)
- Resveratrol inhibits the reaction [Oxygen deficiency results in increased expression of NOS2 mRNA] (PMID 21914476)
- Resveratrol inhibits the reaction [Oxygen deficiency results in increased expression of NOS2 protein] (PMID 21914476)
- Resveratrol inhibits the reaction [Palmitic Acid results in increased expression of NOS2 mRNA] (PMID 25108154)
- Resveratrol inhibits the reaction [Pilocarpine results in increased expression of NOS2 mRNA] (PMID 23211629)
- Resveratrol inhibits the reaction [Pilocarpine results in increased expression of NOS2 protein] (PMID 23211629)
- Resveratrol inhibits the reaction [Plant Preparations results in increased expression of NOS2 mRNA] (PMID 23872130)
- Resveratrol inhibits the reaction [Plant Preparations results in increased expression of NOS2 protein] (PMID 23872130)
- Resveratrol inhibits the reaction [Rotenone results in increased expression of NOS2 mRNA] (PMID 23593274)
- Resveratrol inhibits the reaction [[Taurocholic Acid results in increased expression of NOS2 protein] which results in increased abundance of Nitric Oxide] (PMID 16389574)
- Resveratrol inhibits the reaction [tert-Butylhydroperoxide results in increased expression of NOS2 mRNA] (PMID 18812229)
- Resveratrol inhibits the reaction [Testosterone results in increased expression of NOS2 protein] (PMID 25714330)
- Resveratrol inhibits the reaction [TNF protein results in increased expression of NOS2 mRNA] (PMID 16178859)
- Resveratrol inhibits the reaction [Tobacco Smoke Pollution results in increased expression of NOS2 mRNA] (PMID 18424637)
- SIRT1 protein promotes the reaction [Resveratrol inhibits the reaction [Tobacco Smoke Pollution results in increased expression of NOS2 mRNA]] (PMID 18424637)
- [Resveratrol co-treated with Fructose] results in increased expression of NOS3 mRNA (PMID 26488877)
- [Resveratrol co-treated with Pravastatin] results in increased phosphorylation of NOS3 protein (PMID 17188708)
- Resveratrol inhibits the reaction [[bisphenol A co-treated with Dietary Fats] results in decreased expression of NOS3 protein] (PMID 31489946)
- Resveratrol inhibits the reaction [Dietary Carbohydrates results in decreased expression of NOS3 mRNA] (PMID 23872130)
- Resveratrol inhibits the reaction [Dietary Carbohydrates results in decreased expression of NOS3 protein] (PMID 23872130)
- Resveratrol inhibits the reaction [Fructose results in decreased expression of NOS3 mRNA] (PMID 26488877)
- Resveratrol inhibits the reaction [Fructose results in decreased expression of NOS3 protein] (PMID 26488877)
- Resveratrol inhibits the reaction [Fructose results in decreased phosphorylation of NOS3 protein] (PMID 25108154)
- Resveratrol inhibits the reaction [High Fructose Corn Syrup results in decreased expression of NOS3 mRNA] (PMID 25238689)
- Resveratrol inhibits the reaction [High Fructose Corn Syrup results in decreased expression of NOS3 protein] (PMID 25238689)
- Resveratrol inhibits the reaction [Lysophosphatidylcholines results in decreased expression of NOS3 mRNA] (PMID 20564508)
- Resveratrol inhibits the reaction [Palmitic Acid inhibits the reaction [Acetylcholine results in increased phosphorylation of NOS3 protein]] (PMID 25108154)
- Resveratrol inhibits the reaction [Plant Preparations results in decreased expression of NOS3 mRNA] (PMID 23872130)
- Resveratrol inhibits the reaction [Plant Preparations results in decreased expression of NOS3 protein] (PMID 23872130)
- Resveratrol inhibits the reaction [Streptozocin results in decreased expression of NOS3 mRNA] (PMID 26071184)
- Resveratrol inhibits the reaction [Streptozocin results in decreased expression of NOS3 protein] (PMID 26006044, 26071184)
- Resveratrol inhibits the reaction [Streptozocin results in decreased phosphorylation of NOS3 protein] (PMID 18266981)
- Resveratrol inhibits the reaction [Streptozocin results in increased expression of NOS3 mRNA] (PMID 22191573)
- Resveratrol results in increased activity of and results in increased expression of NOS3 protein (PMID 21666113)
- [Sildenafil Citrate co-treated with Resveratrol] inhibits the reaction [Streptozocin results in decreased expression of NOS3 protein] (PMID 26006044)
- GW 6471 inhibits the reaction [Resveratrol inhibits the reaction [Niacinamide results in increased expression of NOX4 mRNA]] (PMID 23422569)
- [Resveratrol co-treated with Streptozocin] results in decreased expression of NOX4 mRNA (PMID 25905778)
- Resveratrol inhibits the reaction [Niacinamide results in increased expression of NOX4 mRNA] (PMID 23422569)
- Resveratrol inhibits the reaction [Oxygen deficiency results in increased expression of NOX4 mRNA] (PMID 24492474)
- Resveratrol inhibits the reaction [Oxygen deficiency results in increased expression of NOX4 protein] (PMID 24492474)
- Resveratrol inhibits the reaction [sirtinol results in increased expression of NOX4 mRNA] (PMID 23422569)
- Resveratrol inhibits the reaction [Dietary Fats results in decreased expression of NPHS1 protein] (PMID 25025298)
- Resveratrol inhibits the reaction [Dietary Fats results in decreased expression of NPHS2 protein] (PMID 25025298)
- Resveratrol inhibits the reaction [Phenylephrine results in increased expression of NPPA mRNA] (PMID 23297412)
- Resveratrol inhibits the reaction [Sunitinib results in increased expression of NPPA mRNA] (PMID 24247421)
- Resveratrol inhibits the reaction [Tetrachlorodibenzodioxin results in increased expression of NPPA mRNA] (PMID 19969063)
- Resveratrol inhibits the reaction [Oxygen deficiency results in increased expression of NPPB mRNA] (PMID 24492474)
- Resveratrol inhibits the reaction [Tetrachlorodibenzodioxin results in increased expression of NPPB mRNA] (PMID 19969063)
- Resveratrol inhibits the reaction [chromium hexavalent ion results in decreased expression of NQO1 mRNA] (PMID 35024197)
- Resveratrol inhibits the reaction [chromium hexavalent ion results in decreased expression of NQO1 protein] (PMID 35024197)
- Resveratrol inhibits the reaction [Dibutyl Phthalate results in decreased expression of NQO1 protein] (PMID 33254669)
- Resveratrol inhibits the reaction [Estradiol results in decreased expression of NQO1 mRNA] (PMID 24894866)
- Resveratrol inhibits the reaction [Estradiol results in decreased expression of NQO1 protein] (PMID 24894866)
- [Resveratrol co-treated with Streptozocin] results in increased expression of NR0B2 mRNA (PMID 25905778)
- Resveratrol inhibits the reaction [Dietary Fats results in increased expression of NR1D1 mRNA] (PMID 23537522)
- Resveratrol inhibits the reaction [1-Naphthylisothiocyanate results in decreased expression of NR1H4 mRNA] (PMID 25418378)
- Resveratrol inhibits the reaction [1-Naphthylisothiocyanate results in decreased expression of NR1H4 protein] (PMID 25418378)
- dorsomorphin inhibits the reaction [Resveratrol results in increased expression of NRF1 mRNA] (PMID 20438809)
- Resveratrol affects the reaction [Benzo(a)pyrene affects the expression of NRF1 mRNA] (PMID 32619457)
- Resveratrol affects the reaction [Benzo(a)pyrene affects the expression of NRF1 protein] (PMID 32619457)
- Resveratrol inhibits the reaction [Dietary Fats results in decreased expression of NRF1 mRNA] (PMID 21632075)
- Resveratrol inhibits the reaction [Estradiol results in decreased expression of OGG1 mRNA] (PMID 24894866)
- Resveratrol inhibits the reaction [Estradiol results in decreased expression of OGG1 protein] (PMID 24894866)
- Resveratrol inhibits the reaction [[Cholesterol co-treated with Ergosterol] results in increased expression of OLR1 mRNA] (PMID 25833014)
- Resveratrol inhibits the reaction [[Cholesterol co-treated with Ergosterol] results in increased expression of OLR1 protein] (PMID 25833014)
- Resveratrol inhibits the reaction [Rotenone results in decreased expression of OPA1 mRNA] (PMID 26770656)
- Resveratrol inhibits the reaction [Rotenone results in decreased expression of OPA1 protein] (PMID 26770656)
- Resveratrol promotes the reaction [Rotenone results in decreased expression of OPA1 mRNA] (PMID 26770656)
- [Resveratrol co-treated with Streptozocin] results in increased expression of ORM1 mRNA (PMID 25905778)
- Resveratrol inhibits the reaction [[Oleic Acid co-treated with Palmitic Acid] results in increased expression of P2RX7 mRNA] (PMID 25348860)
- Resveratrol inhibits the reaction [[Oleic Acid co-treated with Palmitic Acid] results in increased expression of P2RX7 protein] (PMID 25348860)
- Resveratrol inhibits the reaction [Estradiol results in decreased cleavage of PARP1 protein] (PMID 24894866)
- Resveratrol inhibits the reaction [Excitatory Amino Acid Agonists results in increased cleavage of PARP1 protein] (PMID 24675465)
- Resveratrol inhibits the reaction [Testosterone results in increased expression of PARP1 protein] (PMID 25714330)
- [Sirolimus co-treated with Resveratrol] results in increased cleavage of PARP1 protein (PMID 24304514)
- TSC2 protein inhibits the reaction [Resveratrol results in increased cleavage of PARP1 protein] (PMID 24304514)
- TSC2 protein inhibits the reaction [[Sirolimus co-treated with Resveratrol] results in increased cleavage of PARP1 protein] (PMID 24304514)
- Resveratrol inhibits the reaction [Diethylnitrosamine results in increased expression of PCNA protein] (PMID 19073162)
- Resveratrol inhibits the reaction [Glucose results in increased expression of PCNA protein] (PMID 24971582)
- Resveratrol inhibits the reaction [Testosterone results in increased expression of PCNA protein] (PMID 25714330)
- [Resveratrol co-treated with Streptozocin] results in increased expression of PCSK1 mRNA (PMID 25905778)
- Resveratrol inhibits the reaction [Sirolimus results in increased stability of PDCD4 protein] (PMID 24304514)
- Resveratrol inhibits the reaction [Streptozocin results in increased expression of PDE5A protein] (PMID 26006044)
- [Sildenafil Citrate co-treated with Resveratrol] inhibits the reaction [Streptozocin results in increased expression of PDE5A protein] (PMID 26006044)
- [Resveratrol results in increased activity of PDK4 protein] which results in increased phosphorylation of PDHA1 protein (PMID 23824959)
- sirtinol inhibits the reaction [Resveratrol results in decreased expression of PDK1 protein] (PMID 24395567)
- Resveratrol promotes the reaction [Triiodothyronine results in increased expression of PDK4 mRNA] (PMID 23209300)
- Resveratrol inhibits the reaction [Dietary Fats results in decreased expression of PDX1 mRNA] (PMID 25228148)
- Resveratrol inhibits the reaction [Dietary Fats results in decreased expression of PDX1 protein] (PMID 25228148)
- [Resveratrol co-treated with Streptozocin] results in decreased expression of PDXP mRNA (PMID 25905778)
- Resveratrol inhibits the reaction [Streptozocin results in decreased expression of PIK3CB mRNA] (PMID 26071184)
- Resveratrol inhibits the reaction [Oxygen deficiency results in decreased phosphorylation of PIK3R1 protein] (PMID 25352008)
- [Resveratrol co-treated with Benzo(a)pyrene] results in increased expression of PINK1 protein (PMID 32619457)
- [Resveratrol co-treated with Streptozocin] results in increased expression of PLAAT3 mRNA (PMID 25905778)
- dorsomorphin inhibits the reaction [Resveratrol results in decreased activity of PLAT protein] (PMID 24599349)
- Resveratrol results in decreased expression of and results in decreased activity of PLAT protein (PMID 24599349)
- [Resveratrol co-treated with Streptozocin] results in increased expression of PLAU mRNA (PMID 25905778)
- Resveratrol results in decreased phosphorylation of and results in decreased activity of PLCG1 protein (PMID 23514766)
- [Resveratrol co-treated with Streptozocin] results in decreased expression of PLIN2 mRNA (PMID 25905778)
- [Resveratrol co-treated with Streptozocin] results in increased expression of PLSCR1 mRNA (PMID 25905778)
- SIRT1 mutant form inhibits the reaction [Resveratrol results in decreased expression of POU1F1 protein] (PMID 23292070)
- Resveratrol inhibits the reaction [[bisphenol A co-treated with Dietary Fats] results in decreased expression of PPARA mRNA] (PMID 31489946)
- Resveratrol inhibits the reaction [diethyl maleate results in decreased activity of PPARA protein] (PMID 17134953)
- Resveratrol promotes the reaction [diethyl maleate results in decreased activity of PPARA protein] (PMID 17134953)
- [Dietary Fats co-treated with Resveratrol] affects the expression of PPARD mRNA (PMID 26055348)
- Resveratrol inhibits the reaction [Dietary Fats results in decreased expression of PPARD protein] (PMID 26055348)
- Resveratrol inhibits the reaction [Ethanol results in increased expression of PPARG mRNA] (PMID 18793633)
- Resveratrol inhibits the reaction [Palmitic Acid results in decreased expression of PPARG mRNA] (PMID 25108154)
- Resveratrol results in decreased acetylation of and results in decreased activity of PPARG protein (PMID 28973641)
- dorsomorphin inhibits the reaction [Resveratrol results in increased expression of PPARGC1A mRNA] (PMID 20438809)
- Resveratrol affects the reaction [Benzo(a)pyrene affects the expression of and affects the phosphorylation of PPARGC1A protein] (PMID 32619457)
- Resveratrol affects the reaction [Benzo(a)pyrene affects the expression of PPARGC1A mRNA] (PMID 32619457)
- Resveratrol inhibits the reaction [Cadmium Chloride results in decreased expression of PPARGC1A protein] (PMID 36493885)
- Resveratrol inhibits the reaction [Dietary Fats results in decreased expression of PPARGC1A mRNA] (PMID 21632075, 25228148)
- Resveratrol inhibits the reaction [Ethanol results in increased expression of PPARGC1A mRNA] (PMID 18793633)
- Resveratrol inhibits the reaction [Lipopolysaccharides results in decreased expression of PPARGC1A protein] (PMID 22610192)
- Resveratrol inhibits the reaction [Rotenone results in decreased expression of PPARGC1A mRNA] (PMID 26770656)
- Resveratrol inhibits the reaction [Rotenone results in decreased expression of PPARGC1A protein] (PMID 26770656)
- [Resveratrol results in increased activity of SIRT1 protein] which results in decreased acetylation of PPARGC1A protein (PMID 23422569)
- Resveratrol results in increased expression of and results in increased phosphorylation of PPARGC1A protein (PMID 32619457)
- sirtinol inhibits the reaction [Resveratrol results in increased expression of PPARGC1A protein] (PMID 24395567)
- Resveratrol inhibits the reaction [Cadmium Chloride results in decreased expression of PPARGC1B protein] (PMID 36493885)
- Resveratrol inhibits the reaction [Tobacco Smoke Pollution results in decreased phosphorylation of PRKAA1 protein] (PMID 36183783)
- Resveratrol results in decreased phosphorylation of and results in decreased activity of PRKCQ protein (PMID 23514766)
- Resveratrol results in decreased phosphorylation of and results in decreased activity of PRKD1 protein (PMID 23514766)
- Resveratrol promotes the reaction [Vitamin K 3 results in increased oxidation of PRKG1 protein] (PMID 31116951)
- Resveratrol results in increased oxidation of and results in increased activity of PRKG1 protein (PMID 31116951)
- [Resveratrol co-treated with Benzo(a)pyrene] results in increased expression of PRKN protein (PMID 32619457)
- Estradiol inhibits the reaction [Resveratrol results in decreased expression of PRL protein] (PMID 22104698)
- Resveratrol inhibits the reaction [Estradiol results in increased expression of PRL protein] (PMID 24669252)
- Resveratrol results in decreased expression of and results in decreased secretion of PRL protein (PMID 22104698)
- Resveratrol inhibits the reaction [Oxidopamine results in decreased activity of PRSS1 protein] (PMID 34302886)
- Resveratrol inhibits the reaction [Dextran Sulfate results in increased expression of PTGES protein] (PMID 19228061)
- Resveratrol inhibits the reaction [Lipopolysaccharides results in increased expression of PTGES mRNA] (PMID 17927823)
- Resveratrol inhibits the reaction [Lipopolysaccharides results in increased expression of PTGES protein] (PMID 17927823)
- Resveratrol inhibits the reaction [lipopolysaccharide, Escherichia coli O111 B4 results in increased expression of PTGES2 protein] (PMID 15734790)
- Dinoprostone results in decreased susceptibility to [Resveratrol results in decreased activity of PTGS1 protein] (PMID 10594344)
- [Resveratrol co-treated with Streptozocin] results in increased expression of PTGS1 mRNA (PMID 25905778)
- Resveratrol inhibits the reaction [Lysophosphatidylcholines results in decreased expression of PTGS1 mRNA] (PMID 20564508)
- Resveratrol inhibits the reaction [nitrosobenzylmethylamine results in increased expression of PTGS1 mRNA] (PMID 12189197)
- [Resveratrol results in decreased activity of PTGS1 protein] which results in decreased chemical synthesis of Dinoprostone (PMID 10594344)
- [Resveratrol results in decreased activity of PTGS1 protein] which results in decreased susceptibility to 24,25-Dihydroxyvitamin D 3 (PMID 10653606)
- [Resveratrol results in decreased activity of PTGS1 protein] which results in decreased susceptibility to Lipopolysaccharides (PMID 11321505)
- 2-(2-amino-3-methoxyphenyl)-4H-1-benzopyran-4-one inhibits the reaction [Resveratrol affects the localization of PTGS2 protein] (PMID 17984113)
- [Dimethyl Sulfoxide co-treated with Resveratrol] inhibits the reaction [Lipopolysaccharides results in increased expression of PTGS2 protein] (PMID 26497626)
- Resveratrol inhibits the reaction [9,10-Dimethyl-1,2-benzanthracene results in increased expression of PTGS2 protein] (PMID 12208745)
- Resveratrol inhibits the reaction [Carrageenan results in increased expression of PTGS2 mRNA] (PMID 18814970)
- Resveratrol inhibits the reaction [Cisplatin results in increased expression of PTGS2 protein] (PMID 33587916)
- Resveratrol inhibits the reaction [Dextran Sulfate results in increased expression of PTGS2 protein] (PMID 19228061)
- Resveratrol inhibits the reaction [Diethylnitrosamine results in increased expression of PTGS2 protein] (PMID 20405173)
- Resveratrol inhibits the reaction [Freund's Adjuvant results in increased expression of PTGS2 protein] (PMID 24676467)
- Resveratrol inhibits the reaction [Lipopolysaccharides results in increased expression of PTGS2 mRNA] (PMID 17651055)
- Resveratrol inhibits the reaction [[Lipopolysaccharides results in increased expression of PTGS2 protein] which results in increased chemical synthesis of Dinoprostone] (PMID 17651055)
- Resveratrol inhibits the reaction [Lysophosphatidylcholines results in increased expression of PTGS2 mRNA] (PMID 20564508)
- Resveratrol inhibits the reaction [nitrosobenzylmethylamine results in increased expression of PTGS2 mRNA] (PMID 12189197)
- Resveratrol inhibits the reaction [Pilocarpine results in increased expression of PTGS2 mRNA] (PMID 23211629)
- Resveratrol inhibits the reaction [Pilocarpine results in increased expression of PTGS2 protein] (PMID 23211629)
- Resveratrol inhibits the reaction [Rotenone results in increased expression of PTGS2 mRNA] (PMID 23593274)
- Resveratrol inhibits the reaction [Streptozocin results in increased expression of PTGS2 mRNA] (PMID 25191525)
- Resveratrol inhibits the reaction [Testosterone results in increased expression of PTGS2 protein] (PMID 25714330)
- Resveratrol inhibits the reaction [Trinitrobenzenesulfonic Acid results in increased expression of PTGS2 protein] (PMID 16474422)
- Thyroxine inhibits the reaction [Resveratrol affects the localization of PTGS2 protein] (PMID 17984113)
- Resveratrol inhibits the reaction [Oxygen deficiency results in increased expression of PXDN mRNA] (PMID 24492474)
- Resveratrol inhibits the reaction [Oxygen deficiency results in increased expression of PXDN protein] (PMID 24492474)
- Resveratrol inhibits the reaction [dinitrophenyl-human serum albumin conjugate results in increased phosphorylation of PXN protein] (PMID 26621445)
- Resveratrol inhibits the reaction [[Cholesterol co-treated with Ergosterol] results in increased expression of PYCARD mRNA] (PMID 25833014)
- Resveratrol inhibits the reaction [[Cholesterol co-treated with Ergosterol] results in increased expression of PYCARD protein] (PMID 25833014)
- Resveratrol inhibits the reaction [[Streptozocin co-treated with Niacinamide] affects the activity of PYGL protein] (PMID 19059388)
- RAB7A protein promotes the reaction [Resveratrol inhibits the reaction [Hydrogen Peroxide results in increased expression of SQSTM1 protein]] (PMID 24889822)
- RAB7A protein results in increased susceptibility to Resveratrol (PMID 24889822)
- dorsomorphin inhibits the reaction [Resveratrol inhibits the reaction [Glucose results in increased activity of RAC1 protein]] (PMID 26054749)
- Resveratrol inhibits the reaction [Glucose results in increased activity of RAC1 protein] (PMID 26054749)
- [Resveratrol co-treated with Streptozocin] results in increased expression of RAC2 mRNA (PMID 25905778)
- [Resveratrol co-treated with Streptozocin] results in increased expression of RASGRP2 mRNA (PMID 25905778)
- Resveratrol inhibits the reaction [[lead acetate results in increased abundance of Lead] which results in decreased expression of RBFOX3 protein] (PMID 33978298)
- [Resveratrol co-treated with Streptozocin] results in decreased expression of RDH2 mRNA (PMID 25905778)
- dorsomorphin inhibits the reaction [Resveratrol inhibits the reaction [Palmitic Acid results in increased phosphorylation of RELA protein]] (PMID 25108154)
- [Fish Oils co-treated with Resveratrol] inhibits the reaction [Dietary Fats results in increased expression of RELA protein] (PMID 23551926)
- Niacinamide inhibits the reaction [Resveratrol inhibits the reaction [Palmitic Acid results in increased phosphorylation of RELA protein]] (PMID 25108154)
- Resveratrol inhibits the reaction [Ammonia results in increased expression of RELA protein] (PMID 23284918)
- Resveratrol inhibits the reaction [[Cholesterol co-treated with Ergosterol] results in increased expression of RELA mRNA] (PMID 25833014)
- Resveratrol inhibits the reaction [[Cholesterol co-treated with Ergosterol] results in increased expression of RELA protein] (PMID 25833014)
- Resveratrol inhibits the reaction [chromium hexavalent ion results in increased acetylation of RELA protein] (PMID 35024197)
- Resveratrol inhibits the reaction [Cisplatin results in increased phosphorylation of RELA protein] (PMID 33587916)
- Resveratrol inhibits the reaction [Dietary Fats results in increased activity of RELA protein] (PMID 25025298)
- Resveratrol inhibits the reaction [Dietary Fats results in increased expression of RELA protein] (PMID 23551926)
- Resveratrol inhibits the reaction [Diethylnitrosamine results in increased activity of and results in increased localization of RELA protein] (PMID 20405173)
- Resveratrol inhibits the reaction [Fructose results in increased phosphorylation of RELA protein] (PMID 25108154)
- Resveratrol inhibits the reaction [Lipopolysaccharides results in increased localization of and results in increased activity of RELA protein] (PMID 17651055)
- Resveratrol inhibits the reaction [[Niacinamide co-treated with Streptozocin] results in increased expression of RELA protein] (PMID 20307516)
- Resveratrol inhibits the reaction [[[Oxygen deficiency co-treated with Blood Glucose deficiency] co-treated with [Oxygen co-treated with Blood Glucose]] results in increased expression of RELA protein] (PMID 27064547)
- Resveratrol inhibits the reaction [[Oxygen deficiency co-treated with Oxygen] results in increased expression of and affects the localization of RELA protein] (PMID 27064547)
- Resveratrol inhibits the reaction [[Oxygen deficiency co-treated with Oxygen] results in increased expression of RELA mRNA] (PMID 27064547)
- Resveratrol inhibits the reaction [Palmitic Acid results in increased phosphorylation of RELA protein] (PMID 25108154)
- Resveratrol inhibits the reaction [[Streptozocin co-treated with Niacinamide] results in increased activity of RELA protein] (PMID 23406761)
- Resveratrol inhibits the reaction [[Streptozocin co-treated with Niacinamide] results in increased expression of RELA protein] (PMID 21439372)
- Resveratrol inhibits the reaction [Tetradecanoylphorbol Acetate results in increased activity of RELA protein] (PMID 22213337)
- Resveratrol inhibits the reaction [TNF protein results in increased activity of RELA protein] (PMID 22213337)
- Resveratrol inhibits the reaction [Trinitrobenzenesulfonic Acid results in increased expression of RELA protein] (PMID 16474422)
- Resveratrol inhibits the reaction [2,2',3,5',6-pentachlorobiphenyl results in increased expression of REST mRNA] (PMID 26307266)
- Resveratrol inhibits the reaction [2,2',3,5',6-pentachlorobiphenyl results in increased expression of REST protein] (PMID 26307266)
- SIRT1 protein promotes the reaction [Resveratrol inhibits the reaction [2,2',3,5',6-pentachlorobiphenyl results in increased expression of REST mRNA]] (PMID 26307266)
- SIRT1 protein promotes the reaction [Resveratrol inhibits the reaction [2,2',3,5',6-pentachlorobiphenyl results in increased expression of REST protein]] (PMID 26307266)
- Resveratrol inhibits the reaction [Fructose results in increased expression of RETN protein] (PMID 25108154)
- Resveratrol inhibits the reaction [Streptozocin results in increased expression of RETN protein] (PMID 26071184)
- [Resveratrol co-treated with Ramipril] inhibits the reaction [Streptozocin results in increased expression of RHOA protein] (PMID 31062909)
- [Resveratrol co-treated with Ramipril] inhibits the reaction [Streptozocin results in increased expression of ROCK2 protein] (PMID 31062909)
- Resveratrol inhibits the reaction [Streptozocin results in increased expression of ROCK2 protein] (PMID 31062909)
- [Resveratrol co-treated with Streptozocin] results in increased expression of RPRM mRNA (PMID 25905778)
- dorsomorphin inhibits the reaction [Resveratrol inhibits the reaction [Pilocarpine results in increased phosphorylation of RPS6 protein]] (PMID 23211629)
- [Resveratrol co-treated with Sirolimus] results in decreased phosphorylation of RPS6 protein (PMID 24304514)
- Resveratrol inhibits the reaction [Glucose results in increased phosphorylation of RPS6 protein] (PMID 20332614)
- Resveratrol inhibits the reaction [Pilocarpine results in increased phosphorylation of RPS6 protein] (PMID 23211629)
- Resveratrol inhibits the reaction [Phenylephrine results in increased phosphorylation of and results in increased activity of RPS6KB1 protein] (PMID 18562309)
- Resveratrol inhibits the reaction [TSC2 protein results in decreased phosphorylation of RPS6KB1 protein] (PMID 24304514)
- [Sirolimus co-treated with Resveratrol] results in decreased phosphorylation of RPS6KB1 protein (PMID 24304514)
- Sirolimus inhibits the reaction [Resveratrol inhibits the reaction [TSC2 protein results in decreased phosphorylation of RPS6KB1 protein]] (PMID 24304514)
- [Resveratrol co-treated with Streptozocin] results in increased expression of RT1-DMA mRNA (PMID 25905778)
- [Resveratrol co-treated with Streptozocin] results in increased expression of RT1-DMB mRNA (PMID 25905778)
- [Resveratrol co-treated with Streptozocin] results in increased expression of S100A6 mRNA (PMID 25905778)
- [Resveratrol co-treated with Streptozocin] results in increased expression of S100A9 mRNA (PMID 25905778)
- Resveratrol inhibits the reaction [Ammonia results in increased secretion of S100B protein] (PMID 23284918)
- Resveratrol inhibits the reaction [Nitroprusside results in increased secretion of S100B protein] (PMID 23284918)
- Resveratrol inhibits the reaction [[Sucrose co-treated with Dietary Fats] results in decreased expression of SCARB1 mRNA] (PMID 23127599)
- Resveratrol inhibits the reaction [[Sucrose co-treated with Dietary Fats] results in decreased expression of SCARB1 protein] (PMID 23127599)
- Resveratrol inhibits the reaction [T0901317 results in increased expression of SCD1 mRNA] (PMID 24633463)
- Resveratrol metabolite inhibits the reaction [T0901317 results in increased expression of SCD1 mRNA] (PMID 24633463)
- [Resveratrol co-treated with Streptozocin] results in decreased expression of SDS mRNA (PMID 25905778)
- Resveratrol affects the reaction [lipopolysaccharide, Escherichia coli O111 B4 results in increased expression of SELE mRNA] (PMID 15734790)
